MNXR173089: D-Glucose-6-phosphate phosphohydrolase

Reaction: beta-D-glucose 6-phosphate (MNXM1105856) + H2O (WATER) = beta-D-glucose (MNXM1364060) + phosphate (MNXM9)
Mass and charge balanced.
Compounds:
- beta-D-glucose 6-phosphate (MNXM1105856; chebi:58247), C6H11O9P, charge -2, SMILES O=P([O-])([O-])OC[C@H]1O[C@@H](O)[C@H](O)[C@@H](O)[C@@H]1O
- H2O (WATER; mnx:WATER), H2O, charge 0, SMILES [H]O[H]
- beta-D-glucose (MNXM1364060; chebi:15903), C6H12O6, charge 0, SMILES OC[C@H]1O[C@@H](O)[C@H](O)[C@@H](O)[C@@H]1O
- phosphate (MNXM9; chebi:43474), HO4P, charge -2, SMILES [H]OP(=O)([O-])[O-]
EC numbers: 3.1.3.58 (sugar-terminal-phosphatase); 3.1.3.9 (glucose-6-phosphatase)

The same reaction in each source database:
- ModelSEED rxn15029 (D-Glucose-6-phosphate phosphohydrolase; D-glucose-6-phosphate phosphohydrolase; R00303; glucose 6-phosphate phosphatase; glucose-6-phosphatase; sugar-omega-phosphate phosphohydrolase; sugar-terminal-phosphatase; xylitol-5-phosphatase): H2O + beta-D-Glucose 6-phosphate = Phosphate + beta-D-Glucose
- ModelSEED rxn19814 (D-glucose-6-phosphate phosphohydrolase; D-Glucose-6-phosphate phosphohydrolase; GLUCOSE-6-PHOSPHATASE-RXN.r; glucose 6-phosphate phosphatase; glucose-6-phosphatase; sugar-omega-phosphate phosphohydrolase; sugar-terminal-phosphatase; xylitol-5-phosphatase): H2O + beta-D-Glucose 6-phosphate = Phosphate + beta-D-Glucose
